MNXR151466: glycerol-3-phosphate: acyl-coa acyltransferase (16:0)

Reaction: hexadecanoyl-CoA + sn-glycerol 3-phosphate = CoA + 1-hexadecanoyl-sn-glycerol 3-phosphate
Not balanced or not checked.
EC numbers: 2.3.1.15 (glycerol-3-phosphate 1-O-acyltransferase)

The same reaction in each source database:
- ModelSEED rxn10202 (glycerol-3-phosphate: acyl-coa acyltransferase (16:0); R_G3PAT160; palmitoyl-glycerol-3-phosphate O-acyltransferase): H+ + Glycerol-3-phosphate + Palmitoyl-CoA = CoA + 1-hexadecanoyl-sn-glycerol 3-phosphate
